Organism: Bacillus pumilus SAFR-032
Source: RegPrecise 3
Regulator type: Transcription factor
Regulation mode: activator
Size: 2 genes in 1 operons
Method: comparative genomics reconstruction; positions are relative to the first gene's start codon

Regulated operons:
Operon feuA-ybbA
  Site: TCCAGCA-(15)-TCTATGG at -94 (score 6.6)
  feuA (BPUM_3701): Ferric?bacillibactin ABC transporter substrate-binding protein
  ybbA (BPUM_3702): Putative iron-chelator esterase

Regulon: Btr regulon
Biological process: Iron homeostasis
Effector: Bacillibactin; Fe-Bacillibactin
Regulator family: AraC
Regulator locus tag: BPUM_3700
Regulog: Btr - Bacillales
